Organism: Haloquadratum walsbyi (strain DSM 16790 / HBSQ001)

Sub-pathway: L-glutamate 5-semialdehyde from L-glutamate
Step 2 of 2: Gamma-glutamyl phosphate reductase, gene proA (HQ_1844A), UniProt Q18J39, EC 1.2.1.41
  L-glutamate 5-semialdehyde + phosphate + NADP(+) = L-glutamyl 5-phosphate + NADPH + H(+) [RHEA:19541]
  Location: Cytoplasm
  Evidence for the pathway: by sequence model

Pathway: L-proline biosynthesis (amino-acid biosynthesis) in Haloquadratum walsbyi (strain DSM 16790 / HBSQ001).
